Pathway figure: New immunotherapies targeting the PD-1 pathway
Paper: New immunotherapies targeting the PD-1 pathway. Jordan M. Chinai, et al. Trends Pharmacol Sci. ;36(9):587-595. PMC4562806, F2
Text mining of the figure suggests these Homo sapiens genes: EGFR, VEGFA, PTEN, STAT3, STAT4, NFATC1
Text mining of the figure suggests these Mus musculus genes: Egfr, Vegfa, Pten, Stat3, Stat4, Hif1a, Nfatc1

Caption: PD-1 and its ligands are regulated by a complex network of factors. (A) PD-1 expression on T cells can be upregulated by numerous cytokines. Many of the common gamma chain cytokines (interleukin-2, IL-7, IL-15, IL-21) can upregulate PD-1. IL-6 and IL-12 through signal transducer and activator of transcription 3 (STAT3) and STAT4, respectively, enhance expression of PD-1 through distal regulatory elements. Of particular relevance to the tumor microenvironment, vascular endothelial growth factor A (VEGF-A) can upregulate PD-1 through a VEGF receptor found on T cells. The nuclear factors FoxO1 and NFATc1 upregulate PD-1 through its promoter. Blimp-1 and T-bet also interact with the promoter but block its expression. Blimp-1 also functions by inhibiting NFATc1 promoter-binding. (B) PD-L1 expression is also regulated by numerous mechanisms. Like PD-1, several of the common gamma chain cytokines upregulate it. IL-4 and granulocyte-macrophage colony-stimulating factor (GM-CSF) are also strong upregulators of both PD-L1 and PD-L2. In IFN-γ signaling, IRF-1 can bind to interferon response elements in the promoter of PD-L1. Hypoxia can lead to upregulation of HIF-α which binds to PD-L1’s promoter and stimulates expression. Mutations of the EGFR receptor and loss of PTEN in tumors can upregulate PD-L1. Another post-transcriptional mechanism of regulation is through micro RNAs. miR-200 suppression leads not only to cancer stage progression but also simultaneous upregulation of PD-L1. miR-513 can similarly regulate PD-L1 expression in biliary epithelial cells.
